Pathway: AMP biosynthesis via de novo pathway
Organism: Brevibacillus brevis (strain 47 / JCM 6285 / NBRC 100599)

Class: Purine metabolism

Sub-pathway: AMP from IMP
Step 1 of 2: Adenylosuccinate synthetase, gene purA (BBR47_59170), UniProt C0ZA40, EC 6.3.4.4
  IMP + L-aspartate + GTP = N(6)-(1,2-dicarboxyethyl)-AMP + GDP + phosphate + 2 H(+) [RHEA:15753]
  Cofactors: Mg(2+)
  Location: Cytoplasm
  Evidence for the pathway: by sequence model
